# Similar to glyceraldehyde 3-phosphate dehydrogenase (UniProt Q862K1, BMDBP01098)

Organism: Bos taurus
Type: enzyme
General function: Carbohydrate transport and metabolism

## Associated metabolites
NADH